Pathway: L-lysine biosynthesis via DAP pathway
Organism: Thermus thermophilus (strain ATCC BAA-163 / DSM 7039 / HB27)

Class: Amino-acid biosynthesis

Sub-pathway: (S)-tetrahydrodipicolinate from L-aspartate
Step 1 of 4: Aspartokinase, gene ask (TT_C0166), UniProt P61488, EC 2.7.2.4
  L-aspartate + ATP = 4-phospho-L-aspartate + ADP [RHEA:23776]
Step 3 of 4: 4-hydroxy-tetrahydrodipicolinate synthase, gene dapA (TT_C0591), UniProt Q72K27, EC 4.3.3.7
  L-aspartate 4-semialdehyde + pyruvate = (2S,4S)-4-hydroxy-2,3,4,5-tetrahydrodipicolinate + H2O + H(+) [RHEA:34171]
  Location: Cytoplasm
  Function: Catalyzes the condensation of (S)-aspartate-beta-semialdehyde [(S)-ASA] and pyruvate to 4-hydroxy-tetrahydrodipicolinate (HTPA).
  Evidence for the pathway: by sequence model
